MNXR177064: RXN-8062.c

Reaction: 15,17(3)-seco-F430-17(3)-acid (MNXM7345) = tetrahydrocorphinate (MNXM9146)
Mass and charge balanced.
Compounds:
- 15,17(3)-seco-F430-17(3)-acid (MNXM7345; chebi:136888), C42H47N6NiO14, charge -5, SMILES C[C@@]12CC(=O)N[C@@]13C[C@H]1[C@@H](CCC(=O)[O-])[C@](C)(CC(N)=O)C4=[N+]1[Ni-2]15N6C(=CC7=[N+]1[C@H](C4)[C@@H](CC(=O)[O-])[C@@H]7CCC(=O)[O-])[C@@H](CCC(=O)[O-])[C@H](CC(=O)[O-])C6=CC(=[N+]35)[C@H]2CCC(=O)[O-]
- tetrahydrocorphinate (MNXM9146; seedM:cpd24797), C42H47N6NiO14, charge -5, SMILES C[C@@]1(CC(N)=O)C2=C[C@H]3[C@@H](CCC(=O)[O-])[C@](C)(CC(N)=O)C4=[N+]3[Ni-2]35N6C(=CC(=[N+]23)[C@H]1CCC(=O)[O-])C(CC(=O)[O-])[C@H](CCC(=O)[O-])C6=CC1=[N+]5C(C4)[C@@H](CC(=O)[O-])C1CCC(=O)[O-]

The same reaction in each source database:
- ModelSEED rxn24590 (RXN-8062.c): tetrahydrocorphinate = factor F430 seco-precursor
